# HSPA1B
Type: protein
Organism: Homo sapiens
Identifier: P0DMV9
Protein name: Heat shock 70 kDa protein 1B

Curated causal relations that act on it:
FOXA1 (Hepatocyte nuclear factor 3-alpha) increases the expression of HSPA1B by transcriptional regulation (indirect).
  Evidence (PMID 19486887; Homo sapiens, MCF-7 cell): The results showed overexpression of Foxa1 promoted the expression of HSP72, while Foxa1 depletion, induced by antisense oligonucleotides, decreased the expression of HSP72 in MCF-7 cells under normal and heat stress condition.

HSPH1 (Heat shock protein 105 kDa) increases the expression of HSPA1B by transcriptional regulation (indirect).
  Evidence (PMID 19754877; Homo sapiens): Hsp105beta upregulates hsp70 gene expression through signal transducer and activator of transcription-3. Hsp105beta induces Hsp70 expression markedly through the STAT3 pathway in heat-shocked cells. This may represent the mechanism that connects the heat shock protein and STAT families for cell defense against deleterious stress.

STAT3 (Signal transducer and activator of transcription 3) increases the expression of HSPA1B by transcriptional regulation (indirect).
  Evidence (PMID 19754877; Homo sapiens): Hsp105beta upregulates hsp70 gene expression through signal transducer and activator of transcription-3. Hsp105beta induces Hsp70 expression markedly through the STAT3 pathway in heat-shocked cells. This may represent the mechanism that connects the heat shock protein and STAT families for cell defense against deleterious stress.

BAG5 (BAG family molecular chaperone regulator 5) down-regulates the activity of HSPA1B by binding.
  Evidence (PMID 15603737; Homo sapiens, brain): Here, we show that BAG5, a BAG domain-containing family member, interacts with both Hsp70 and parkin with deleterious functional consequences. Through these interactions, BAG5 inhibits Hsp70 chaperone activity and parkin E3 ubiquitin ligase activity; Thus, BAG5 interacts with Hsp70 in vitro and in vivo, and substitution of select residues within the BAG domains is sufficient to abolish this interaction.